MNXR153138: catechol:oxygen 1,2-oxidoreductase(decyclizing)

Reaction: cis,cis-muconate (MNXM1371012) + 2 H(+) (MNXM1) = catechol (MNXM731896) + O2 (MNXM735438)
Mass and charge balanced.
EC numbers: 1.13.11.1 (catechol 1,2-dioxygenase)

The same reaction in each source database:
- KEGG R00817 (catechol:oxygen 1,2-oxidoreductase(decyclizing)): Catechol + Oxygen <=> cis,cis-Muconate
- MetaCyc CATECHOL-12-DIOXYGENASE-RXN: catechol + dioxygen => 2 H+ + cis,cis-muconate
- Rhea 23852: catechol + O2 = cis,cis-muconate + 2 H(+)
- SABIO-RK 1160: O2 + Catechol = cis,cis-Muconate
- ModelSEED rxn00588 (Catechol:oxygen 1,2-oxidoreductase(decyclizing); 1,2-pyrocatechase; CD I; CD II; R00817; catechase; catechol 1,2-dioxygenase; catechol 1,2-oxygenase; catechol dioxygenase; catechol-oxygen 1,2-oxidoreductase; catechol:oxygen 1,2-oxidoreductase; pyrocatechase; pyrocatechol 1,2-dioxygenase): O2 + Catechol = 2 H+ + cis,cis-Muconate
- VMH CATDOX: O2 + Catechol => h + cis,cis-Muconate
